3''-Hydroxy-geranylhydroquinone (cpd19402) in ModelSEED biochemistry

formula C16H22O3, charge 0, mass 262.0; SMILES CC(C)=CCC/C(=C/Cc1cc(O)ccc1O)CO; InChIKey JIPPNUPHXUEYHJ-MLPAPPSSSA-N

Synonyms: 2-[(2Z)-3-(hydroxymethyl)-7-methylocta-2,6-dien-1-yl]benzene-1,4-diol; 3''-hydroxygeranylhydroquinone

KEGG C18132; MetaCyc CPD-9320; ChEBI 61158

Formed in:
- NADPH + O2 + H+ + Geranylhy droquinone => H2O + NADP + 3''-Hydroxy-geranylhydroquinone (rxn15912, EC 1.14.13.116)
- O2 + Geranylhy droquinone + reduced [NADPH--hemoprotein reductase] <=> H2O + H+ + 3''-Hydroxy-geranylhydroquinone + oxidized [NADPH--hemoprotein reductase] (rxn49814)
- O2 + Geranylhy droquinone + Reduced flavin <=> H2O + H+ + Flavin + 3''-Hydroxy-geranylhydroquinone (rxn58638)
Consumed in:
- 3''-Hydroxy-geranylhydroquinone => Deoxyshikonin (rxn15913)